# 2'-Hydroxypseudobaptigenin
KEGG compound C03662

Properties:
- Formula: C16H10O6
- Exact mass: 298.0477
- Mol weight: 298.25

Classification:
- Lipids > PK  Polyketides > PK12 Flavonoids > PK1205 Isoflavonoids

Cross-references:
- PubChem: 6440
- J-GLOBAL: J2.743.804K
